KLHL9 (kelch-like 9 (Drosophila))
Signalling relations curated in SPIKE. Organism: Homo sapiens.

- Interacts with: SMAD3 [PMID 15527767]